Lpo (MGI:MGI:1923363)
GO-CAM causal activity model. Organism: Mus musculus.

Annotated activities:
- Lpo has peroxidase activity; occurs in colon [PMID 22343415]
Other statements:
- Lpo (located in cytoplasm (part of colon; part of epithelial cell of large intestine)) [PMID 22343415]